Enzyme: 23S rRNA (adenine1618-N6)-methyltransferase
EC 2.1.1.181
Class: Transferases > Transferring one-carbon groups > Methyltransferases
Systematic name: S-adenosyl-L-methionine:23S rRNA (adenine1618-N6)-methyltransferase
Also called: rRNA large subunit methyltransferase F; YbiN protein; rlmF (gene name); m6A1618 methyltransferase

[Reaction]
  S-adenosyl-L-methionine + adenine1618 in 23S rRNA = S-adenosyl-L-homocysteine + N6-methyladenine1618 in 23S rRNA

[Reactions in KEGG]
  S-Adenosyl-L-methionine + Adenine in rRNA <=> S-Adenosyl-L-homocysteine + rRNA containing N6-methyladenine (R07232)

[Substrates]
  S-adenosyl-L-methionine; adenine1618 in 23S rRNA

[Products]
  S-adenosyl-L-homocysteine; N6-methyladenine1618 in 23S rRNA

[Comment]
  The recombinant YbiN protein is able to methylate partially deproteinized 50 S ribosomal subunit, but neither the completely assembled 50 S subunits nor completely deproteinized 23 S rRNA [1].

[Orthologs]
  23S rRNA (adenine1618-N6)-methyltransferase (rlmF, K06970): E. coli rlmF

[History]
  EC 2.1.1.181 created 1976 as EC 2.1.1.48, part transferred 2010 to EC 2.1.1.181

[References]
  Sergiev PV et al. The ybiN gene of Escherichia coli encodes adenine-N6 methyltransferase specific for modification of A1618 of 23 S ribosomal RNA, a methylated residue located close to the ribosomal exit tunnel. J Mol Biol 375:291-300 (2008) PMID:18021804
